Regulator: BHLHE22 (basic helix-loop-helix family member e22)
Species: Homo sapiens
Database: CollecTRI2
Regulator class: DNA-binding transcription factor
Content: signed links from curated resources and from text mining of abstracts (ExTRI2); counts in brackets are statements of an increase or a decrease

Activated targets (1):
- CSF2 (colony stimulating factor 2): ExTRI2; PMID 36941015

Repressed targets (3):
- PAX6 (paired box 6): ExTRI2, GEREDB (0 up, 2 down); PMID 12213201
- AP3B1 (adaptor related protein complex 3 subunit beta 1): ExTRI2; PMID 12125811
- CDH11 (cadherin 11): ExTRI2 (0 up, 2 down); PMID 22284184

Targets with no sign in the literature, given a negative sign by the database's default rules (1):
- LAMB3 (laminin subunit beta 3): ExTRI2; PMID 15548355
